Organism: Homo sapiens
Location: Cell membrane; Single-pass type I membrane protein
General function: Involved in calcium ion binding
Specific function: Potential calcium-dependent cell-adhesion protein. May be involved in the establishment and maintenance of specific neuronal connections in the brain
Domains: Cadherin (PF00028), Cadherin_2 (PF08266)

Associated metabolites
Calcium

Gene Ontology
Component: cell part; membrane; plasma membrane
Function: ion binding; cation binding; metal ion binding; binding; calcium ion binding
Process: cellular process; cell adhesion; cell-cell adhesion; homophilic cell adhesion

References
PMID 15489334, PMID 19690332, PMID 10380929

Protein: Protocadherin gamma-C4 (gene PCDHGC4, UniProt Q9Y5F7, HMDBP07930, locus 5q31); also called PCDH-gamma-C4